RHEA:82367: 2-sulfamoylacetate + holo-[peptidyl-carrier protein] + ATP = 2-sulfamoylacetyl-[peptidyl-carrier protein] + AMP + diphosphate

Left side:
- 2-sulfamoylacetate: CHEBI:232310; formula C2H4NO4S, charge -1; SMILES NS(=O)(=O)CC(=O)[O-]
- holo-[peptidyl-carrier protein]: GENERIC:11480; reactive part O-(pantetheine-4'-phosphoryl)-L-serine residue (CHEBI:64479)
- ATP [ATP(4−)]: CHEBI:30616; formula C10H12N5O13P3, charge -4; SMILES Nc1ncnc2c1ncn2[C@@H]1O[C@H](COP(=O)([O-])OP(=O)([O-])OP(=O)([O-])[O-])[C@@H](O)[C@H]1O
Right side:
- 2-sulfamoylacetyl-[peptidyl-carrier protein]: GENERIC:19877; reactive part O-(S-sulfamoylacetylpantetheine-4'-phosphoryl)-L-serine residue (CHEBI:232311)
- AMP [adenosine 5'-monophosphate(2−)]: CHEBI:456215; formula C10H12N5O7P, charge -2; SMILES Nc1ncnc2c1ncn2[C@@H]1O[C@H](COP(=O)([O-])[O-])[C@@H](O)[C@H]1O
- diphosphate [diphosphate(3−)]: CHEBI:33019; formula HO7P2, charge -3; SMILES O=P([O-])([O-])OP(=O)([O-])O
Reaction SMILES (left to right): NS(=O)(=O)CC(=O)[O-].*N[C@@H](COP(=O)([O-])OCC(C)(C)[C@@H](O)C(=O)NCCC(=O)NCCS)C(*)=O.NC1=NC=NC2=C1N=CN2[C@@H]1O[C@H](COP(=O)([O-])OP(=O)([O-])OP(=O)([O-])[O-])[C@@H](O)[C@H]1O>>*N[C@@H](COP(=O)([O-])OCC(C)(C)[C@@H](O)C(=O)NCCC(=O)NCCSC(=O)CS(N)(=O)=O)C(*)=O.NC1=NC=NC2=C1N=CN2[C@@H]1O[C@H](COP(=O)([O-])[O-])[C@@H](O)[C@H]1O.O=P([O-])([O-])OP(=O)([O-])O
Status: approved, chemically balanced.
Cross-references: MetaCyc RXN-24594

Enzymes curated in Swiss-Prot (1 proteins, 1 organisms):
- Streptomyces sp: sbzL, 2-sulfamoylacetate:[peptidyl-carrier protein] ligase (P0DY48; physiological direction left-to-right; experimental; PMID:30643149)

Literature: PMID:30643149
